Pathway figure: Meta-Inflammation and Metabolic Reprogramming of Macrophages in Diabetes and Obesity: The Importance of Metabolites
Paper: Meta-Inflammation and Metabolic Reprogramming of Macrophages in Diabetes and Obesity: The Importance of Metabolites. Sara Russo, et al. Front Immunol. 2021;12:746151. PMC8602812, F4
Automatic matches of the figure's words to Homo sapiens gene names (unchecked): ACLY, CD80, CD86, CAD, ROS1, CD36, TH

Caption: Comparison of metabolic reprogramming of classically and metabolically activated macrophages. (A) Classically activated macrophages and their metabolism. (B) Metabolically activated macrophages and their metabolism. Adipose tissue macrophages in obesity internalize free fatty acids (FFA) and lipids from the dying adipocytes, becoming foam cells. These FFA can be used to synthesize new lipids, can be stored in lipid droplets, can be catabolized through the lysosomal pathway or be used to produce inflammatory lipid mediators called eicosanoids. Glucose is the main source of energy also in metabolically activated macrophages, where the glucose transporter is overexpressed, and it is catabolized by glycolysis, which is upregulated, providing substrates for the pentose phosphate pathway (PPP), also upregulated. Also the metabolic pathway OXPHOS (oxidative phosphorylation) is upregulated in these cells, underlying their high energy demand. Succinate production is increased in these cells. This metabolite inhibits prolyl hydroxylase domain (PHD) proteins, resulting in less hydroxylation of hypoxia-inducible factor 1-alpha (HIF-1α), which circumvents its degradation, allowing its binding to hypoxia response elements (HRE) on target genes (). HIF-1α is also promoted by FFA and we hypothesize it might promote the switch to glycolysis by inducing glycolytic enzymes as it happens in classically activated macrophages. TCA, tricarboxylic acid cycle; SLC25a1, solute carrier family 25 member 1; ACLY, ATP citrate lyase; IDH, isocitrate dehydrogenase; SDH, succinate dehydrogenase; CAD, cis-aconitate decarboxylase; GABA, γ-aminobutyric acid; PHD, prolyl hydroxylase domain; ROS, reactive oxygen species; PKM2, pyruvate kinase M2; GPI, glucose-6-phosphate isomerase; PEP, Phosphoenolpyruvate; PDH, Pyruvate dehydrogenase; PDK1, pyruvate dehydrogenase kinase 1; FAO, fatty acid oxidation.
